Organism: Escherichia coli K-12
EC: 3.6.3.-

## Function
Involved in nucleotide binding. Involved in lipid A export and possibly also in glycerophospholipid export and for biogenesis of the outer membrane. Transmembrane domains (TMD) form a pore in the inner membrane and the ATP-binding domain (NBD) is responsible for energy generation.

## Transport
 lipid A-core [Cytosol] + Adenosine triphosphate [Cytosol] + Water [Cytosol] => Adenosine diphosphate [Cytosol] + Phosphate [Cytosol] + Hydrogen Ion [Cytosol] +  lipid A-core [Periplasmic Space]; enzyme in Inner Membrane

Enzyme or complex: lipopolysaccharide ABC transporter (Lipid A export ATP-binding/permease protein msbA, msbA, UniProt P60752)